MNXR180345: TR_met559_c_x

Reaction: N-methyl-beta-alanine (MNXM12402) [side 1] = N-methyl-beta-alanine (MNXM12402) [side 2]
Mass and charge balanced. Transport between compartments.

The same reaction in each source database:
- ModelSEED rxn33601 (TR_met559_c_x): N-methyl-beta-alanine [inside] = N-methyl-beta-alanine [outside]
- ModelSEED rxn33604 (TR_met559_c_m): N-methyl-beta-alanine [inside] = N-methyl-beta-alanine [outside]
